Candidate Homo sapiens genes, from OCR of the figure and alias matching: EGF, CBL, GRB2
Candidate Mus musculus genes, from OCR of the figure and alias matching: Egf, Cbl, Grb2, ras

Caption: EGF receptor signaling and resolving its dysregulation in aged oligodendroglial via protein-protein network analysis. (A) EGFR is a member of ERBB receptors that belong to the superfamily of Receptor Tyrosine Kinases (RTKs). The binding of ligands to EGFR induces conformational changes resulting in the receptor homo- or heterodimerization at the cell surface. Dimerization of the extracellular regions of EGFR cascades results in further conformational change at the cytoplasmic region of the receptor, leading to the activation of the catalytic domain. EGFR dimers trans-autophosphorylate on tyrosine residues in the cytoplasmic tail becoming binding sites for the recruitment of intracellular modulator for downstream signaling cascades. Recruitment of complexes containing GRB2 and SOS1 directly through GRB2 or indirectly through SHC1 promotes the activation of RAS/RAF/MAP kinase signaling. The binding of GRB2 and GAB1 to phosphorylated EGFR leads to the activation of PI3K/AKT signaling cascade. Finally, PLCγcan be recruited to the phosphorylated EGFR which, in turn, activates IP3/PKC signaling. Image generated from REACTOME “Signaling by EGFR” (https://reactome.org/PathwayBrowser/#/R-HSA-177929). (B) RNA-seq transcriptome analysis of the aging murine brain was compared to a database of genes expressed by myelinating OLs (MOL) and 251 genes were identified as significantly altered in aging (Rivera et al., ). (B) Functional protein-protein network analysis identified EGFR as centrally connected with ERBB3, NRAS, VCL, GSN, CLDN11, and the myelination node (yellow circles). Red nodes represent genes associated with Metabolism (p < 0.000034) and blue nodes represent genes associated with Myelination (p < 5.55e-07). PPI enrichment p-value < : 2.44e-15. Adapted from Rivera et al. ().
Paper: Epidermal Growth Factor Pathway in the Age-Related Decline of Oligodendrocyte Regeneration. Andrea D. Rivera, et al. Front Cell Neurosci. 2022;16:838007. PMC8968959, F1
Pathway figure: Epidermal Growth Factor Pathway in the Age-Related Decline of Oligodendrocyte Regeneration
